Regulon: LldR regulon
Organism: Burkholderia vietnamiensis G4
Source: RegPrecise 3
Regulator type: Transcription factor
Regulation mode: repressor
Size: 5 genes in 2 operons
Method: comparative genomics reconstruction; positions are relative to the first gene's start codon
Biological process: Lactate utilization
Effector: L-lactate
Regulator family: GntR/Others
Regulator locus tag: Bcep1808_2855
Regulog: LldR - Burkholderia

Regulated operons:
- lldR. Site: AATTGGTTGGGCCAATC at -50 (score 5.3). Genes: lldR (Bcep1808_2855): Lactate-responsive regulator LldR, GntR family.
- lldE-lldG-lldF-lldP. Site: GATTGGCCCAACCAATT at -100 (score 5.9). Genes: lldE (Bcep1808_2856): L-lactate dehydrogenase, Fe-S oxidoreductase subunit LldE; lldG (Bcep1808_2857): L-lactate dehydrogenase, subunit LldG; lldF (Bcep1808_2858): L-lactate dehydrogenase, Iron-sulfur cluster-binding subunit LldF; lldP (Bcep1808_2859): L-lactate permease.
